EC 3.5.2.6: beta-lactamase (BRENDA) (part 29 of 44)
Reaction: A beta-lactam + H2O = a substituted beta-amino acid

kcat (continued):
- 190 s-1 for cephaloridine (at 30°C in 100 mM sodium phosphate buffer, pH 7.0); Klebsiella pneumoniae [Bae 2007]
- 190 s-1 for Methicillin (enzyme 2, BRO-2); Moraxella catarrhalis [Eliasson 1992]
- 190 s-1 for ticarcillin (pH not specified in the publication, 30°C, recombinant enzyme); Pseudomonas otitidis [Borgianni 2015]
- 191 s-1 for nitrocefin (pH 7.4, 22°C, T237A mutant enzyme); plasmid pBC [Papp-Wallace 2010]
- 194 s-1 for meropenem (pH 7.2, 25°C, recombinant enzyme); Escherichia coli [Makena 2015]
- 197 s-1 for cefotaxime (37°C, pH 7.0); Shigella sonnei [Nagano 2009]
- 2 s-1 for aztreonam (pH 7.0, 30°C); Klebsiella pneumoniae [Lee 2011]
- 2 s-1 for cefoxitin (pH 7.5, 30°C); Pseudomonas aeruginosa [Borgianni 2011]
- 2 s-1 for ceftazidime (30°C, pH 7.0); Shewanella algae [Heritier 2004]
- 2 s-1 for cefuroxime (pH 7.0, 30°C); Klebsiella pneumoniae [Lee 2011]
- 2 s-1 for cephalothin (wild-type, 25°C, pH 7, in presence of 1.1 mM sodium bicarbonate); plasmid pGEM-T-easy [Baurin 2009]
- 2 s-1 for nitrocefin (mutant enzyme W154F, 25°C, pH 7, in presence of 50 mM sodium bicarbonate); plasmid pGEM-T-easy [Baurin 2009]
- 2 s-1 for Oxacillin (mutant enzyme W154F, 25°C, pH 7, in presence of 50 mM sodium bicarbonate); plasmid pGEM-T-easy [Baurin 2009]
- 2 s-1 for penicillin G; Pectobacterium carotovorum [Stoczko 2008]
- 2 s-1 for piperacillin (30°C, pH 7.0); Pseudomonas aeruginosa [Poirel 2005a]
- 2-8 s-1 for ceftazidime (pH 7.2, 25°C, recombinant enzyme); Escherichia coli [Makena 2015]
- 2.03 s-1 for amoxicillin (pH 7.5, 25°C, recombinant His-tagged mutant E164A); Klebsiella pneumoniae [Kumar 2018]
- 2.03 s-1 for Imipenem (mutant enzyme D120A); Serratia marcescens [Yamaguchi 2005]
- 2.1 s-1 for ceftazidime (at 25°C in 50 mM sodium phosphate (pH 7.0)); Serratia fonticola [Fonseca 2007]
- 2.1 s-1 for penicillin G (mutant E166C, pH 7.0, 22°C); Bacillus licheniformis [Wong 2011]
- 2.1 s-1 for piperacillin (at 25°C in 100 mM sodium phosphate (pH 7.0)); Brachyspira pilosicoli [Meziane-Cherif 2008]
- 2.11 s-1 for piperacillin (wild-type enzyme); Burkholderia pseudomallei [Keith 2005]
- 2.12 s-1 for ampicillin (mutant enzyme D170N); Burkholderia pseudomallei [Keith 2005]
- 2.2 s-1 for cefazolin (TEM-149 wild-type, pH 7.0, 25°C); Klebsiella aerogenes [Perilli 2008]
- 2.2 s-1 for cefoxitin; Stenotrophomonas maltophilia [Crowder 1998]
- 2.2 s-1 for piperacillin (30°C, pH not specified in the publication); Acinetobacter bereziniae [Bonnin 2012]
- 2.2 s-1 for piperacillin (pH 7.5, 25°C, recombinant His-tagged mutant E164A); Klebsiella pneumoniae [Kumar 2018]
- 2.3 s-1 for ticarcillin (25°C, pH 7.0); Pseudomonas aeruginosa [Castanheira 2004]
- 2.37 s-1 for Oxacillin (mutant enzyme D170N); Burkholderia pseudomallei [Keith 2005]
- 2.38 s-1 for amoxicillin (pH 7.5, 25°C, recombinant His-tagged mutant E162A); Klebsiella pneumoniae [Kumar 2018]
- 2.4 s-1 for ampicillin (TEM-149 mutant T182M, pH 7.0, 25°C); Klebsiella aerogenes [Perilli 2008]
- 2.4 s-1 for ampicillin (mutant enzyme W154F, 25°C, pH 7, in presence of 50 mM sodium bicarbonate); plasmid pGEM-T-easy [Baurin 2009]
- 2.4 s-1 for biapenem (above, V67LFKHV mutant, 30°C, pH 6.5); Aeromonas hydrophila [Bebrone 2008]
- 2.4 s-1 for cefepime (TEM-149 wild-type, pH 7.0, 25°C); Klebsiella aerogenes [Perilli 2008]
- 2.4 s-1 for Imipenem (H118A mutant, 30°C, pH 6.5); Aeromonas hydrophila [Bebrone 2008]
- 2.4 s-1 for meropenem; Enterobacter cloacae [Gacar 2005]
- 2.46 s-1 for piperacillin (pH 7.5, 25°C, recombinant His-tagged mutant E162A); Klebsiella pneumoniae [Kumar 2018]
- 2.5 s-1 for benzylpenicillin (mutant enzyme W154F, 25°C, pH 7, in presence of 50 mM sodium bicarbonate); plasmid pGEM-T-easy [Baurin 2009]
- 2.5 s-1 for cefuroxime (in 0.01 M phosphate buffer (pH 7.0), at 25°C); Kluyvera ascorbata [Rodriguez 2007]
- 2.5 s-1 for cephalothin (wild-type, 25°C, pH 7, in presence of 50 mM sodium bicarbonate); plasmid pGEM-T-easy [Baurin 2009]
- 2.5 s-1 for Cloxacillin (mutant enzyme W154G, 25°C, pH 7, in presence of 1.1 mM sodium bicarbonate); plasmid pGEM-T-easy [Baurin 2009]
- 2.5 s-1 for nitrocefin (mutant enzyme W154H, 25°C, pH 7, in presence of 50 mM sodium bicarbonate); plasmid pGEM-T-easy [Baurin 2009]
- 2.54 s-1 for nitrocefin (mutant D120N, pH 7.0, 25°C); Stenotrophomonas maltophilia [Garrity 2004]
- 2.56 s-1 for (6R,7Z)-3-[(acetyloxy)methyl]-7-(hydroxyimino)-8-oxo-5-thia-1-azabicyclo[4.2.0]oct-2-ene-2-carboxylate (pH and temperature not specified in the publication); Enterobacter cloacae [Ganta 2009]
- 2.6 s-1 for nitrocefin (lactamase 1Fe-L1, 0.9 Co(2+), 0.20 Zn(2+)); Stenotrophomonas maltophilia [Hu 2008c]
- 2.7 s-1 for cefotaxime (30°C, pH 7.0, plasmid-encoded, pBC2e, beta-lactamase MIR-1); Escherichia coli [Bauvois 2005]
- 2.7 s-1 for cefotaxime (pH 7.0, 22°C, mutant enzyme G240H); plasmid pQE32Chl17 [De Wals 2009]
- 2.7 s-1 for ceftizoxime; Stenotrophomonas maltophilia [Crowder 1998]
- 2.7 s-1 for cephalothin (wild type, pH 7.4, room temperature); Escherichia coli [Leonard 2008]
- 2.7 s-1 for meropenem (25°C, pH 7.0); Pseudomonas aeruginosa [Castanheira 2004]
- 2.7 s-1 for piperacillin (TEM-149 wild-type, pH 7.0, 25°C); Klebsiella aerogenes [Perilli 2008]
- 2.9 s-1 for 3-([[(2R)-3-(benzylamino)-2-methoxy-3-oxopropanoyl]oxy]methyl)benzoic acid (pH 7.5, 25°C); Enterobacter cloacae [Adediran 2010]
- 2.9 s-1 for cefotaxime (at 30°C in 100 mM sodium phosphate buffer, pH 7.0); Klebsiella pneumoniae [Bae 2007]
- 20 s-1 for benzylpenicillin; Psychrobacter immobilis [Feller 1997]
- 20 s-1 for benzylpenicillin (at 30°C in 50mM sodium phosphate buffer (pH 7.0)); Psychrobacter immobilis [Michaux 2008]
- 20 s-1 for cefotaxime (30°C, pH 7.0); Burkholderia cenocepacia [Poirel 2009]
- 20 s-1 for ceftazidime (30°C, pH 7.5); Janthinobacterium lividum [Docquier 2004]
- 20 s-1 for cephaloridine; Bacteroides fragilis [Toney 1997]
- 20 s-1 for Imipenem; Pseudomonas aeruginosa [Marchiaro 2007]
- 20 s-1 for meropenem; Pseudomonas aeruginosa [Juan 2008]
- 20 s-1 for meropenem (VIM-1); Pseudomonas aeruginosa [Juan 2008]
- 20 s-1 for nitrocefin (lactamase ZnFe-L1, 1.0 Zn(2+), 1.0 Fe(3+)); Stenotrophomonas maltophilia [Hu 2008c]
- 20 s-1 for Sulbactam (in 50 mM phosphate buffer (pH 7.0), at 30°C); Escherichia coli [Ishii 2007]
- 200 s-1 for meropenem (30°C, pH 7.5); Janthinobacterium lividum [Docquier 2004]
- 200 s-1 for nitrocefin; Bacteroides fragilis [Toney 1997]
- 200 s-1 for penicillin G (mutant enzyme S164R); Providencia stuartii [Caporale 2004]
- 2000 s-1 for benzylpenicillin (pH 7.0, 22°C, mutant enzyme G240H); plasmid pQE32Chl17 [De Wals 2009]
- 204 s-1 for cefotaxime; Pseudomonas aeruginosa [Juan 2008]
- 204 s-1 for cefotaxime (VIM-1); Pseudomonas aeruginosa [Juan 2008]
- 205 s-1 for Imipenem (lactamase Cu-L1, 25°C, pH 7.0); Escherichia coli [Hu 2009a]
- 21 s-1 for amoxicillin (pH and temperature not specified in the publication); Pseudomonas luteola [Doublet 2010]
- 21 s-1 for cefotaxime (R276G mutant, 25°C); Escherichia coli [Perez-Llarena 2008]
- 21 s-1 for cefuroxime (beta-lactamases CTX-M-26); Klebsiella pneumoniae [Munday 2004]
- 21 s-1 for Imipenem (pH 7.4, 22°C, T237S mutant enzyme); plasmid pBC [Papp-Wallace 2010]
- 21.5 s-1 for ampicillin (pH 7.5, 25°C, recombinant His-tagged mutant E164A); Klebsiella pneumoniae [Kumar 2018]
- 210 s-1 for ampicillin (pH 7.0, 25°C); Pseudomonas aeruginosa [Lassaux 2011]
- 210 s-1 for Imipenem (wild type enzyme, at pH 7.0); Aeromonas hydrophila [Horsfall 2007]
- 210 s-1 for penicillin G (beta-lactamase C); Staphylococcus aureus [Zygmunt 1992]
- 214 s-1 for Imipenem; Pseudomonas putida [Koh 2008]
- 214 s-1 for Imipenem (enzyme diluted in HEPES buffer containing 50 microM ZnCl2 supplemented with bovine serum albumin); Pseudomonas putida [Koh 2008]
- 215 s-1 for cephaloridine (30°C, pH 7.0, plasmid-encoded, pBC2e, beta-lactamase MIR-1); Escherichia coli [Bauvois 2005]
- 215 s-1 for cephaloridine (30°C, pH 7.0, plasmid-encoded, pBC4e, beta-lactamase CMY-2); Escherichia coli [Bauvois 2005]
- 2181 s-1 for cefotaxime; Citrobacter freundii [Sekiguchi 2008]
- 22 s-1 for ampicillin (pH and temperature not specified in the publication, mutant enzyme N170A); plasmid pBG66 [Brown 2009]
- 22 s-1 for cefotaxime (at 30°C in 100 mM sodium phosphate (pH 7)); Alkalihalobacillus clausii [Girlich 2007]
- 22 s-1 for cephaloridine (mutant enzyme P51L); Providencia stuartii [Caporale 2004]
- 22 s-1 for cephalothin (at 30°C in 100 mM sodium phosphate (pH 7)); Alkalihalobacillus clausii [Girlich 2007]
- 22.02 s-1 for piperacillin (pH 8.0, 30°C, recombinant wild-type enzyme); Mycolicibacterium smegmatis [Bansal 2017]
- 220 s-1 for ampicillin (wild-type, 25°C, pH 7, in presence of 50 mM sodium bicarbonate); plasmid pGEM-T-easy [Baurin 2009]
- 220 s-1 for meropenem; Aeromonas sobria [Yang 1996]
- 220 s-1 for meropenem (pH not specified in the publication, 30°C, recombinant enzyme); Pseudomonas otitidis [Borgianni 2015]
- 220 s-1 for ticarcillin (pH 7.5, 37°C); Pseudomonas aeruginosa [Santella 2011]
- 2200 s-1 for benzylpenicillin; Bacillus cereus [Thornewell 1992]
- 2220 s-1 for nitrocefin (30°C, pH 7.0, plasmid-encoded, pBC3e, beta-lactamase CMY-1); Escherichia coli [Bauvois 2005]
- 2240 s-1 for ampicillin; Bacillus licheniformis [Ellerby 1990]
- 225 s-1 for cefepime; Serratia fonticola [Peduzzi 1997]
- 225 s-1 for nitrocefin; Bacteroides fragilis [Wang 1998]
- 226 s-1 for doripenem (pH 7.2, 25°C, recombinant enzyme); Klebsiella pneumoniae [Makena 2015]
- 229.5 s-1 for cefoperazone (pH 7.5, 25°C, recombinant His-tagged wild-type enzyme); Klebsiella pneumoniae [Kumar 2018]
- 23 s-1 for amoxicillin; Klebsiella pneumoniae [Mendonca 2008]
- 23 s-1 for cefadroxil; Stenotrophomonas maltophilia [Crowder 1998]
- 23 s-1 for cefpirome (pH 7.0, 30°C); Aeromonas enteropelogenes [De Luca 2010]
- 23 s-1 for ceftazidime (pH 7.2, 25°C, recombinant enzyme); Escherichia coli [Makena 2015]
- 23 s-1 for cefuroxime (pH 7.5, 37°C); Pseudomonas aeruginosa [Santella 2011]
- 23 s-1 for penicillin G; Klebsiella pneumoniae, Citrobacter freundii [Mendonca 2008, Sekiguchi 2008]
- 23 s-1 for penicillin G (mutant enzyme P51L); Providencia stuartii [Caporale 2004]
- 23.2 s-1 for nitrocefin (beta-lactamase A); Staphylococcus aureus [Zygmunt 1992]
- 230 s-1 for cephaloridine (wild-type AmpC-A); Escherichia coli [Mammeri 2009]
- 230 s-1 for cephalothin (beta-lactamases CTX-M-25); Escherichia coli [Munday 2004]
- 230 s-1 for moxalactam; Pseudomonas aeruginosa [Samuelsen 2008b]
- 233 s-1 for nitrocefin (enzyme 2, BRO-2); Moraxella catarrhalis [Eliasson 1992]
- 237 s-1 for nitrocefin (pH 7.4, 22°C, wild-type enzyme SHV-1); synthetic construct [Drawz 2009]
- 238 s-1 for meropenem (pH 7.2, 25°C, recombinant enzyme); Escherichia coli [Makena 2015]
- 239 s-1 for cefuroxime; Pseudomonas aeruginosa [Juan 2008]
- 239 s-1 for cefuroxime (VIM-1); Pseudomonas aeruginosa [Juan 2008]
- 24 s-1 for cefotaxime; Klebsiella pneumoniae [Mendonca 2008]
- 24 s-1 for ceftazidime (pH 7.2, 25°C, recombinant enzyme); Klebsiella pneumoniae [Makena 2015]
- 24 s-1 for nitrocefin (30°C, pH 8.0); Stenotrophomonas maltophilia [Sanschagrin 2005]
- 24 s-1 for nitrocefin (lactamase Ni-L1, 25°C, pH 7.0); Escherichia coli [Hu 2009a]
- 24 s-1 for nitrocefin (lactamase ZnFe-L1, 1.2 Zn(2+), 0.9 Fe(3+)); Stenotrophomonas maltophilia [Hu 2008c]
- 24.8 s-1 for penicillin G (mutant M182T/T195S/A224V, 25°C, pH not specified in the publication); Escherichia coli [Mathieu 2010]
- 240 s-1 for cephaloridine (wild-type AmpC-B2); Escherichia coli [Mammeri 2009]
- 240 s-1 for cephalothin; Pectobacterium carotovorum [Stoczko 2008]
- 240 s-1 for Imipenem; Pseudomonas putida [Docquier 2003]
- 25 s-1 for 3-([N-(phenylacetyl)glycyl]oxy)benzoic acid (pH 7.5, 25°C, strain GCI); Enterobacter cloacae [Kumar 2004]
- 25 s-1 for cefalotin (pH 7.2, 25°C, recombinant enzyme); Escherichia coli [Makena 2015]
- 25 s-1 for cefotaxime; Bacteroides fragilis [Toney 1997]
- 25 s-1 for cefsulodine (30°C, pH 7.0); Pseudomonas aeruginosa [Poirel 2005a]
- 25 s-1 for ceftriaxone (30°C, pH 7.0); Pseudomonas aeruginosa [Poirel 2005a]
- 25 s-1 for cephalotin (pH 7.5, 37°C); Pseudomonas aeruginosa [Santella 2011]
- 25 s-1 for ertapenem (more than); Pseudomonas putida [Koh 2008]
- 25.6 s-1 for nitrocefin (beta-lactamase D); Staphylococcus aureus [Zygmunt 1992]
- 250 s-1 for cefotaxime; Pectobacterium carotovorum [Stoczko 2008]
- 2500 s-1 for Cloxacillin; Pseudomonas aeruginosa [Samuelsen 2008b]
- 252 s-1 for Imipenem (pH 7.2, 25°C, recombinant enzyme); Escherichia coli [Makena 2015]
- 252 s-1 for nitrocefin (37°C, pH 7.0); Shigella sonnei [Nagano 2009]
- 2530 s-1 for cephaloridine; Serratia fonticola [Peduzzi 1997]
- 255 s-1 for mezlocillin; Serratia fonticola [Peduzzi 1997]
- 255 s-1 for piperacillin; Serratia fonticola [Peduzzi 1997]
- 2550 s-1 for phenoxymethylpenicillin; Bacillus licheniformis [Ellerby 1990]
- 26 s-1 for cefaclor (lactamase ZnCo-L1, 25°C, pH 7.0); Escherichia coli [Hu 2009a]
- 26 s-1 for cephalexin; Psychrobacter immobilis [Feller 1997]
- 26 s-1 for cephalexin (at 30°C in 50mM sodium phosphate buffer (pH 7.0)); Psychrobacter immobilis [Michaux 2008]
- 26 s-1 for cephalothin (pH 7.4, 22°C, T237A mutant enzyme); plasmid pBC [Papp-Wallace 2010]
- 26 s-1 for nitrocefin (TEM-149 mutant T182M, pH 7.0, 25°C); Klebsiella aerogenes [Perilli 2008]
- 26 s-1 for nitrocefin (lactamase ZnCo-L1, 1.0 Zn(2+), 1.0 Co(2+)); Stenotrophomonas maltophilia [Hu 2008c]
- 26 s-1 for penicillin G (wild-type enzyme); Providencia stuartii [Caporale 2004]
- 260 s-1 for benzylpenicillin; Enterobacter cloacae [Mariotte-Boyer 1996]
- 260 s-1 for carbenicillin; Bacteroides fragilis [Toney 1997]
- 261 s-1 for Oxacillin; Bacillus cereus [Guo 1999]
- 2612 s-1 for penicillin G (wild-type, pH 7.0, 22°C); Bacillus licheniformis [Wong 2011]
- 2650 s-1 for benzylpenicillin; Bacillus licheniformis [Ellerby 1990]
- 267 s-1 for doripenem (pH 7.2, 25°C, recombinant enzyme); Escherichia coli [Makena 2015]
- 27 s-1 for cefaclor (lactamase ZnNi-L1, 25°C, pH 7.0); Escherichia coli [Hu 2009a]
- 27 s-1 for cefepime (D66N mutant, pH 7.4, room temperature); Escherichia coli [Leonard 2008]
- 27 s-1 for cefuroxime; Pseudomonas aeruginosa [Marchiaro 2007]
- 27 s-1 for Imipenem (25°C, pH 7.0); Pseudomonas aeruginosa [Castanheira 2004]
- 27 s-1 for penicillin G (pH 7.0, 30°C); Aeromonas enteropelogenes [De Luca 2010]
- 27 s-1 for piperacillin; Klebsiella pneumoniae [Mendonca 2008]
- 27.6 s-1 for penicillin G (pH 8.0, 30°C, recombinant wild-type enzyme); Mycolicibacterium smegmatis [Bansal 2017]
- 273 s-1 for ampicillin (pH 7.2, 25°C, recombinant enzyme); Escherichia coli [Makena 2015]
- 2794 s-1 for moxalactam; Citrobacter freundii [Sekiguchi 2008]
- 280 s-1 for cephalosporin C; Stenotrophomonas maltophilia [Crowder 1998]
- 280 s-1 for cephalothin (at 25°C in 50 mM sodium phosphate (pH 7.0)); Serratia fonticola [Fonseca 2007]
- 280 s-1 for penicillin G; Elizabethkingia meningoseptica [Rossolini 1998]
- 280 s-1 for piperacillin (pH 7.5, 37°C); Pseudomonas aeruginosa [Santella 2011]
- 2820 s-1 for cephalothin; Enterobacter cloacae [Mariotte-Boyer 1996]
- 283 s-1 for cefuroxime; Pseudomonas aeruginosa [Juan 2008]
- 283 s-1 for cefuroxime (VIM-13); Pseudomonas aeruginosa [Juan 2008]
- 286 s-1 for cefotaxime; Enterobacter cloacae [Mariotte-Boyer 1996]
- 286 s-1 for cefuroxime (pH and temperature not specified in the publication); Pseudomonas luteola [Doublet 2010]
- 29 s-1 for cefaclor (lactamase Cu-L1, 25°C, pH 7.0); Escherichia coli [Hu 2009a]
- 29 s-1 for ceftazidime (pH 7.2, 25°C, recombinant enzyme); Escherichia coli [Makena 2015]
- 29 s-1 for mecillinam (enzyme 2, BRO-2); Moraxella catarrhalis [Eliasson 1992]
- 29 s-1 for nitrocefin (in 0.01 M phosphate buffer (pH 7.0), at 25°C); Kluyvera ascorbata [Rodriguez 2007]
- 29 s-1 for penicillin; Enterobacter cloacae [Gacar 2005]
- 29.5 s-1 for CENTA (in 100 mM MES (pH 6.4)); Mycobacterium tuberculosis [Hugonnet 2007]
- 29.7 s-1 for nitrocefin (mutant enzyme K232N); Burkholderia pseudomallei [Keith 2005]
- 292 s-1 for Imipenem (E152C mutant, pH 7.0, 25°C); Aeromonas veronii bv. sobria [Sharma 2008]
- 295 s-1 for Imipenem (spin-labeled enzyme, pH 7.0, 25°C); Aeromonas veronii bv. sobria [Sharma 2008]
- 3 s-1 for ampicillin (mutant enzyme W154H, 25°C, pH 7, in presence of 1.1 mM sodium bicarbonate); plasmid pGEM-T-easy [Baurin 2009]
- 3 s-1 for benzylpenicillin (30°C, pH 7.0); Pseudomonas aeruginosa [Poirel 2005a]
- 3 s-1 for cefepime (pH 7.0, 30°C); Klebsiella pneumoniae [Lee 2011]
- 3 s-1 for cefotaxime (pH 7.0, 30°C); Klebsiella pneumoniae [Lee 2011]
- 3 s-1 for cefoxitin (pH 7.2, 25°C, recombinant enzyme); Escherichia coli [Makena 2015]
- 3 s-1 for ceftazidime; Escherichia coli [Alba 2005]
- 3 s-1 for piperacillin (30°C, pH 7.0); Shewanella algae [Heritier 2004]
- 3-6 s-1 for nitrocefin (lactamase NiZn-L1, 25°C, pH 7.0); Escherichia coli [Hu 2009a]
- 3.07 s-1 for Oxacillin (mutant enzyme K232N); Burkholderia pseudomallei [Keith 2005]
- 3.17 s-1 for Imipenem (mutant enzyme D120A, 1 mM Zn(NO3)2 added); Serratia marcescens [Yamaguchi 2005]
- 3.2 s-1 for ampicillin (mutant enzyme P51L); Providencia stuartii [Caporale 2004]
- 3.2 s-1 for meropenem; Pseudomonas aeruginosa [Marchiaro 2007]
- 3.3 s-1 for ampicillin (25°C, pH 7.0); Pseudomonas aeruginosa [Castanheira 2004]
- 3.3 s-1 for ampicillin (pH 7.2, 25°C); Achromobacter sp. sallbros1 [El Salabi 2012]
- 3.3 s-1 for benzylpenicillin (N116H/N220G mutant, 30°C, pH 6.5); Aeromonas hydrophila [Bebrone 2008]
- 3.3 s-1 for cefotaxime (in 0.01 M phosphate buffer (pH 7.0), at 25°C); Kluyvera ascorbata [Rodriguez 2007]
- 3.3 s-1 for ceftazidime (kcat above than 3.3/sec at 30°C in 100 mM sodium phosphate (pH 7)); Alkalihalobacillus clausii [Girlich 2007]
- 3.3 s-1 for piperacillin (pH 7.2, 25°C); Achromobacter sp. sallbros1 [El Salabi 2012]
- 3.3 s-1 for Sulbactam (in 30 mM sodium cacodylate buffer (pH 6.5) plus 0.05 mM ZnSO4); Chryseobacterium indologenes [Perilli 2006]
- 3.4 s-1 for cefuroxime (30°C, pH 7.0, plasmid-encoded, pBC2e, beta-lactamase MIR-1); Escherichia coli [Bauvois 2005]
- 3.4 s-1 for Imipenem; Pseudomonas aeruginosa [Juan 2008]
- 3.4 s-1 for Imipenem (VIM-1); Pseudomonas aeruginosa [Juan 2008]

References:
[Guo 1999] Guo, F.; Huynh, J.; Dmitrienko, G.I.; Viswanatha, T.; Clarke, A.J. The role of the non-conserved residue at position 104 of class A beta-lactamases in susceptibility to mechanism-based inhibitors (1999), Biochim. Biophys. Acta, 1431, 132-147.
[Rossolini 1998] Rossolini, G.M.; Franceschini, N.; Riccio, M.L.; Mercuri, P.S.; Perilli, M.; Galleni, M.; Frere, J.M.; Amicosante,G. Characterisation and sequence of the Chryseobacterium (flavobacterium) meningosepticum carbapenemase: a new molecular class B beta-lactamase showing a broad substrate profile (1998), Biochem. J., 332, 145-152.
[Crowder 1998] Crowder, M.W.; Walsh, T.R.; Banovic, L.; Pettit, M.; Spencer, J. Overexpression, purification, and characterization of the cloned metallo-beta-lactamase L1 from Stenotrophomonas maltophilia (1998), Antimicrob. Agents Chemother., 42, 921-926.
[Wang 1998] Wang, Z.; Benkovic, S. Purification, characterization, and kinetic studies of a soluble Bacteroides fragilis metallo-beta-lactamase that provides multiple antibiotic resistance (1998), J. Biol. Chem., 273, 22402-22408.
[Peduzzi 1997] Peduzzi, J.; Farzaneh, S.; Reynaud, A.; Barthelemy, M.; Labia, R. Characterization and amino acid sequence analysis of a new oxyimino cephalosporin-hydrolysing class A beta-lactamase from Serratia fonticolc CUV (1997), Biochim. Biophys. Acta, 1341, 58-70.
[Toney 1997] Toney, J.H.; Wu, J.K.; Overbye, K.M.; Thompson, C.M.; Pompliano, D.L. High-yield expression, purification, and characterization of active, soluble Bacteroides fragilis metallo-beta-lactamase, CcrA (1997), Protein Expr. Purif., 9, 355-362.
[Feller 1997] Feller, G.; Zekhnini, Z.; Lamotte-Brasseur, J.; Gerday, C. Enzymes from cold-adapted microorganisms: the class C beta-lactamase from antarctic psychrophile Psychrobacter immobilis A5 (1997), Eur. J. Biochem., 244, 186-191.
[Mariotte-Boyer 1996] Mariotte-Boyer, S.; Nicolas-Chanoine, M.H.; Labia, R. A kinetic study of NMC-A beta-lactamase, an Ambler class A carbapenemase also hydrolysing cephamycins (1996), FEMS Microbiol. Lett., 143, 29-33.
[Yang 1996] Yang, A.; Bush, K. Biochemical characterization of the carbapenem-hydrolyzing beta-lactamse AsbM1 from Aeromonas sobria AER 14M; a member of a novel subgroup of metallo-beta-lactamases (1996), FEMS Microbiol. Lett., 137, 193-200.
[Thornewell 1992] Thornewell, J.; Waley, G. Site-directed mutagenesis and substrate-induced inactivation of beta-lactamase I (1992), Biochem. J., 288, 1045-1051.
[Eliasson 1992] Eliasson, I.; Kamme, C.; Vang, M.; Waley, S.G. Characterization of cell-bound papain-soluble beta-lactamases in BRO-1 and BRO-2 producing strains of Moraxella (Branhamella) catarrhalis and Moraxella nonliquefaciens (1992), Eur. J. Clin. Microbiol. Infect. Dis., 11, 313-321.
[Zygmunt 1992] Zygmunt, D.J.; Stratton, C.W.; Kernodle, D.S. Characterization of four beta-lactamases produced by Straphylococcus aureus (1992), Antimicrob. Agents Chemother., 36, 440-445.
[Ellerby 1990] Ellerby, L.M.; Escobar, W.A.; Fink, A.L.; Mitchinson, C.; Wells, J.A. The role of lysine-234 in beta-lactamase catalysis probed by site directed mutagenesis (1990), Biochemistry, 29, 5797-5806.
[Kumar 2004] Kumar, S.; Adediran, S.A.; Nukaga, M.; Pratt, R.F. Kinetics of turnover of cefotaxime by the Enterobacter cloacae P99 and GCl beta-lactamases: two free enzyme forms of the P99 beta-lactamase detected by a combination of pre- and post-steady state kinetics (2004), Biochemistry, 43, 2664-2672.
[Garrity 2004] Garrity, J.D.; Carenbauer, A.L.; Herron, L.R.; Crowder, M.W. Metal binding Asp-120 in metallo-beta-lactamase L1 from Stenotrophomonas maltophilia plays a crucial role in catalysis (2004), J. Biol. Chem., 279, 920-927.
[Heritier 2004] Heritier, C.; Poirel, L.; Nordmann, P. Genetic and biochemical characterization of a chromosome-encoded carbapenem-hydrolyzing ambler class D beta-lactamase from Shewanella algae (2004), Antimicrob. Agents Chemother., 48, 1670-1675.
[Caporale 2004] Caporale, B.; Franceschini, N.; Perilli, M.; Segatore, B.; Rossolini, G.M.; Amicosante, G. Biochemical characterization of laboratory mutants of extended-spectrum beta-lactamase TEM-60 (2004), Antimicrob. Agents Chemother., 48, 3579-3582.
[Castanheira 2004] Castanheira, M.; Toleman, M.A.; Jones, R.N.; Schmidt, F.J.; Walsh, T.R. Molecular characterization of a beta-lactamase gene, blaGIM-1, encoding a new subclass of metallo-beta-lactamase (2004), Antimicrob. Agents Chemother., 48, 4654-4661.
[Docquier 2004] Docquier, J.D.; Lopizzo, T.; Liberatori, S.; Prenna, M.; Thaller, M.C.; Frere, J.M.; Rossolini, G.M. Biochemical characterization of the THIN-B metallo-beta-lactamase of Janthinobacterium lividum (2004), Antimicrob. Agents Chemother., 48, 4778-4783.
[Munday 2004] Munday, C.J.; Boyd, D.A.; Brenwald, N.; Miller, M.; Andrews, J.M.; Wise, R.; Mulvey, M.R.; Hawkey, P.M. Molecular and kinetic comparison of the novel extended-spectrum beta-lactamases CTX-M-25 and CTX-M-26 (2004), Antimicrob. Agents Chemother., 48, 4829-4834.
[Keith 2005] Keith, K.E.; Oyston, P.C.; Crossett, B.; Fairweather, N.F.; Titball, R.W.; Walsh, T.R.; Brown, K.A. Functional characterization of OXA-57, a class D beta-lactamase from Burkholderia pseudomallei (2005), Antimicrob. Agents Chemother., 49, 1639-1641.
[Poirel 2005a] Poirel, L.; Brinas, L.; Verlinde, A.; Ide, L.; Nordmann, P. BEL-1, a novel clavulanic acid-inhibited extended-spectrum beta-lactamase, and the class 1 integron In120 in Pseudomonas aeruginosa (2005), Antimicrob. Agents Chemother., 49, 3743-3748.
[Bauvois 2005] Bauvois, C.; Ibuka, A.S.; Celso, A.; Alba, J.; Ishii, Y.; Frere, J.M.; Galleni, M. Kinetic properties of four plasmid-mediated AmpC beta-lactamases (2005), Antimicrob. Agents Chemother., 49, 4240-4246.
[Gacar 2005] Gacar, G.G.; Midilli, K.; Kolayli, F.; Ergen, K.; Gundes, S.; Hosoglu, S.; Karadenizli, A.; Vahaboglu, H. Genetic and enzymatic properties of metallo-beta-lactamase VIM-5 from a clinical isolate of Enterobacter cloacae (2005), Antimicrob. Agents Chemother., 49, 4400-4403.
[Alba 2005] Alba, J.; Ishii, Y.; Thomson, K.; Moland, E.S.; Yamaguchi, K. Kinetics study of KPC-3, a plasmid-encoded class A carbapenem-hydrolyzing beta-lactamase (2005), Antimicrob. Agents Chemother., 49, 4760-4762.
[Sanschagrin 2005] Sanschagrin, F.; Levesque, R.C. A specific peptide inhibitor of the class B metallo-beta-lactamase L-1 from Stenotrophomonas maltophilia identified using phage display (2005), J. Antimicrob. Chemother., 55, 252-255.
[Yamaguchi 2005] Yamaguchi, Y.; Kuroki, T.; Yasuzawa, H.; Higashi, T.; Jin, W.; Kawanami, A.; Yamagata, Y.; Arakawa, Y.; Goto, M.; Kurosaki, H. Probing the role of Asp-120(81) of metallo-beta-lactamase (IMP-1) by site-directed mutagenesis, kinetic studies, and X-ray crystallography (2005), J. Biol. Chem., 280, 20824-20832.
[Docquier 2003] Docquier, J.D.; Riccio, M.L.; Mugnaioli, C.; Luzzaro, F.; Endimiani, A.; Toniolo, A.; Amicosante, G.; Rossolini, G.M. IMP-12, a new plasmid-encoded metallo-beta-lactamase from a Pseudomonas putida clinical isolate. (2003), Antimicrob. Agents Chemother., 47, 1522-1528.
[Horsfall 2007] Horsfall, L.E.; Garau, G.; Lienard, B.M.; Dideberg, O.; Schofield, C.J.; Frere, J.M.; Galleni, M. Competitive inhibitors of the CphA metallo-beta-lactamase from Aeromonas hydrophila (2007), Antimicrob. Agents Chemother., 51, 2136-2142.
[Perilli 2006] Perilli, M.; Caporale, B.; Celenza, G.; Pellegrini, C.; Docquier, J.D.; Mezzatesta, M.; Rossolini, G.M.; Stefani, S.; Amicosante, G. Identification and characterization of a new metallo-beta-lactamase, IND-5, from a clinical isolate of Chryseobacterium indologenes (2006), Antimicrob. Agents Chemother., 51, 2988-2990.
[Girlich 2007] Girlich, D. ; Leclercq, R. ; Naas, T.; Nordmanni, P. Molecular and biochemical characterization of the chromosome-encoded class A beta-lactamase BCL-1 from Bacillus clausii (2007), Antimicrob. Agents Chemother., 51, 4009-4014.
[Fonseca 2007] Fonseca, F.; Sarmento, A.C.; Henriques, I.; Samyn, B.; van Beeumen, J.; Domingues,P.; Domingues, M.R.; Saavedra, M.J.; and Correia, A. Biochemical characterization of SFC-1, a class A carbapenem-hydrolyzing beta-lactamase (2007), Antimicrob. Agents Chemother., 51, 4512-4514.
[Meziane-Cherif 2008] Meziane-Cherif, D.; Lambert, T.; Dupechez, M.; Courvalin, P.; Galimand, M. Genetic and biochemical characterization of OXA-63, a new class D beta lactamase from Brachyspira pilosicoli BM4442 (2008), Antimicrob. Agents Chemother., 52, 1264-1268.
[Marchiaro 2007] Marchiaro, P.; Tomatis, P.E.; Mussi, M.A.; Pasteran, F.; Viale, A.M; Limansky, A.S.; Vila, A.J. Biochemical characterization of metallo-beta-lactamase VIM-11 from a Pseudomonas aeruginosa clinical strain (2007), Antimicrob. Agents Chemother., 52, 2250-2252.
[Hugonnet 2007] Hugonnet, J.E.; Blanchard, J.S. Irreversible inhibition of the Mycobacterium tuberculosis beta-lactamase by clavulanate (2007), Biochemistry, 46, 11998-12004.
[Bae 2007] Bae, I.K.; Lee, Y-N.; Jeong, S.H.; Hong, S.G.; Lee, J.H.; Lee, S.H.; Kim, H.J.; Youn, H. Genetic and biochemical characterization of GES-5, an extended-spectrum class A beta-lactamase from Klebsiella pneumoniae (2007), Diagn. Microbiol. Infect. Dis., 58, 465-468.
[Michaux 2008] Michaux, C.; Massant, J.; Kerff, F.; Frere, J.M.; Docquier, J.D.; Vandenberghe, I.; Samyn, B.; Pierrard, A.; Feller, G.; Charlier, P.; Van Beeumen, J.; Wouters, J. Crystal structure of a cold-adapted class C beta-lactamase (2008), FEBS J., 275, 1687-1697.
[Ishii 2007] Ishii, Y.; Galleni, M.; Ma, L.; Frere, J.-M.; Yamaguchi, K. Biochemical characterisation of the CTX-M-14 beta-lactamase (2007), Int. J. Antimicrob. Agents, 29, 159-164.
[Rodriguez 2007] Rodriguez, M.M.; Power, P.; Bauvois, C.; Di Conza, J.; Ayala, J.A.; Galleni, M.; Gutkind, G. Characterisation of KLUA-9, a beta-lactamase from extended-spectrum cephalosporin-susceptible Kluyvera ascorbata, and genetic organisation of blaKLUA-9 (2007), Int. J. Antimicrob. Agents, 29, 332-337.
[Juan 2008] Juan, C.; Beceiro, A.; Gutiérrez, O.; Albertí, S.; Garau, M.; Pérez, J.L.; Bou, G.; Oliver, A. Characterization of the new metallo-beta-lactamase VIM-13 and its integron-borne gene from a Pseudomonas aeruginosa clinical isolate in Spain (2008), Antimicrob. Agents Chemother., 52, 3589-3596.
[Koh 2008] Koh, T.H.; Yamaguchi, K.; Ishii, Y. Characterisation of the metallo-beta-lactamase VIM-6 and its genetic support (2008), Int. J. Antimicrob. Agents, 32, 446-449.
[Mendonca 2008] Mendonca, N.; Manageiro, V.; Bonnet, R.; Canica, M. Biochemical characterization of SHV-55, an extended-spectrum class a beta -lactamase from Klebsiella pneumoniae (2008), Antimicrob. Agents Chemother., 52, 1897-1898.
[Stoczko 2008] Stoczko, M.; Frere, J.; Rossolini, G.M.; Docquier, J. Functional diversity among metallo-beta -lactamases: characterization of the CAR-1 enzyme of Erwinia carotovora (2008), Antimicrob. Agents Chemother., 52, 2473-2479.
[Samuelsen 2008b] Samuelsen, O.; Castanheira, M.; Walsh, T.R.; Spencer, J. Kinetic characterization of VIM-7, a divergent member of the VIM metallo-beta -lactamase family (2008), Antimicrob. Agents Chemother., 52, 2905-2908.
[Sekiguchi 2008] Sekiguchi, J.; Morita, K.; Kitao, T.; Watanabe, N.; Okazaki, M.; Miyoshi-Akiyama, T.; Kanamori, M.; Kirikae, T. KHM-1, a novel plasmid-mediated metallo-beta -lactamase from a Citrobacter freundii clinical isolate (2008), Antimicrob. Agents Chemother., 52, 4194-4197.
[Perilli 2008] Perilli, M.; Celenza, G.; De Santis, F.; Pellegrini, C.; Forcella, C.; Rossolini, G.M.; Stefani, S.; Amicosante, G. E240V substitution increases catalytic efficiency toward ceftazidime in a new natural TEM-type extended-spectrum beta -lactamase, TEM-149, from Enterobacter aerogenes and Serratia marcescens clinical isolates (2008), Antimicrob. Agents Chemother., 52, 915-919.
[Mammeri 2009] Mammeri, H.; Galleni, M.; Nordmann, P. Role of the Ser-287-Asn replacement in the hydrolysis spectrum extension of AmpC beta -lactamases in Escherichia coli (2009), Antimicrob. Agents Chemother., 53, 323-326.
[Nagano 2009] Nagano, Y.; Nagano, N.; Wachino, J.; Ishikawa, K.; Arakawa, Y. Novel chimeric beta -lactamase CTX-M-64, a hybrid of CTX-M-15-like and CTX-M-14 beta -lactamases, found in a Shigella sonnei strain resistant to various oxyimino-cephalosporins, including ceftazidime (2009), Antimicrob. Agents Chemother., 53, 69-74.
[Poirel 2009] Poirel, L.; Rodriguez-Martinez, J.; Plesiat, P.; Nordmann, P. Naturally occurring class A beta -lactamases from the Burkholderia cepacia complex (2009), Antimicrob. Agents Chemother., 53, 876-882.
[Leonard 2008] Leonard, D.A.; Hujer, A.M.; Smith, B.A.; Schneider, K.D.; Bethel, C.R.; Hujer, K.M.; Bonomo, R.A. The role of OXA-1 beta -lactamase Asp66 in the stabilization of the active-site carbamate group and in substrate turnover (2008), Biochem. J., 410, 455-462.
[Bebrone 2008] Bebrone, C.; Anne, C.; Kerff, F.; Garau, G.; De Vriendt, K.; Lantin, R.; Devreese, B.; Van Beeumen, J.; Dideberg, O.; Frere, J.; Galleni, M. Mutational analysis of the zinc- and substrate-binding sites in the CphA metallo-beta -lactamase from Aeromonas hydrophila (2008), Biochem. J., 414, 151-159.
[Hu 2009a] Hu, Z.; Spadafora, L.J.; Hajdin, C.E.; Bennett, B.; Crowder, M.W. Structure and mechanism of copper- and nickel-substituted analogues of metallo-beta -lactamase L1 (2009), Biochemistry, 48, 2981-2989.
[Hu 2008c] Hu, Z.; Periyannan, G.; Bennett, B.; Crowder, M.W. Role of the Zn1 and Zn2 sites in Metallo-beta -lactamase L1 (2008), J. Am. Chem. Soc., 130, 14207-14216.
[Sharma 2008] Sharma, N.; Hu, Z.; Crowder, M.W.; Bennett, B. Conformational changes in the metallo-beta -lactamase ImiS during the catalytic reaction: An EPR spectrokinetic study of Co(II)-spin label interactions (2008), J. Am. Chem. Soc., 130, 8215-8222.
[Perez-Llarena 2008] Perez-Llarena, F.J.; Cartelle, M.; Mallo, S.; Beceiro, A.; Perez, A.; Villanueva, R.; Romero, A.; Bonnet, R.; Bou, G. Structure-function studies of arginine at position 276 in CTX-M beta -lactamases (2008), J. Antimicrob. Chemother., 61, 792-797.
[De Luca 2010] De Luca, F.; Giraud-Morin, C.; Rossolini, G.M.; Docquier, J.D.; Fosse, T. Genetic and biochemical characterization of TRU-1, the endogenous class C beta-lactamase from Aeromonas enteropelogenes (2010), Antimicrob. Agents Chemother., 54, 1547-1554.
[Papp-Wallace 2010] Papp-Wallace, K.M.; Taracila, M.; Hornick, J.M.; Hujer, A.M.; Hujer, K.M.; Distler, A.M.; Endimiani, A.; Bonomo, R.A. Substrate selectivity and a novel role in inhibitor discrimination by residue 237 in the KPC-2 beta-lactamase (2010), Antimicrob. Agents Chemother., 54, 2867-2877.
[Doublet 2010] Doublet, B.; Robin, F.; Casin, I.; Fabre, L.; Le Fleche, A.; Bonnet, R.; Weill, F.X. Molecular and biochemical characterization of the natural chromosome-encoded class A beta-lactamase from Pseudomonas luteola (2010), Antimicrob. Agents Chemother., 54, 45-51.
[Baurin 2009] Baurin, S.; Vercheval, L.; Bouillenne, F.; Falzone, C.; Brans, A.; Jacquamet, L.; Ferrer, J.L.; Sauvage, E.; Dehareng, D.; Frere, J.M.; Charlier, P.; Galleni, M.; Kerff, F. Critical role of tryptophan 154 for the activity and stability of class D beta-lactamases (2009), Biochemistry, 48, 11252-11263.
[Drawz 2009] Drawz, S.M.; Bethel, C.R.; Hujer, K.M.; Hurless, K.N.; Distler, A.M.; Caselli, E.; Prati, F.; Bonomo, R.A. The role of a second-shell residue in modifying substrate and inhibitor interactions in the SHV beta-lactamase: a study of ambler position Asn276 (2009), Biochemistry, 48, 4557-4566.
[Ganta 2009] Ganta, S.R.; Perumal, S.; Pagadala, S.R.; Samuelsen, O.; Spencer, J.; Pratt, R.F.; Buynak, J.D. Approaches to the simultaneous inactivation of metallo- and serine-beta-lactamases (2009), Bioorg. Med. Chem. Lett., 19, 1618-1622.
[Brown 2009] Brown, N.G.; Shanker, S.; Prasad, B.V.; Palzkill, T. Structural and biochemical evidence that a TEM-1 beta-lactamase N170G active site mutant acts via substrate-assisted catalysis (2009), J. Biol. Chem., 284, 33703-33712.
[De Wals 2009] De Wals, P.Y.; Doucet, N.; Pelletier, J.N. High tolerance to simultaneous active-site mutations in TEM-1 beta-lactamase: Distinct mutational paths provide more generalized beta-lactam recognition (2009), Protein Sci., 18, 147-160.
[Lassaux 2011] Lassaux, P.; Traore, D.A.; Loisel, E.; Favier, A.; Docquier, J.D.; Sohier, J.S.; Laurent, C.; Bebrone, C.; Frere, J.M.; Ferrer, J.L.; Galleni, M. Biochemical and structural characterization of the subclass B1 metallo-beta-lactamase VIM-4 (2011), Antimicrob. Agents Chemother., 55, 1248-1255.
[Borgianni 2011] Borgianni, L.; Prandi, S.; Salden, L.; Santella, G.; Hanson, N.D.; Rossolini, G.M.; Docquier, J.D. Genetic context and biochemical characterization of the IMP-18 metallo-beta-lactamase identified in a Pseudomonas aeruginosa isolate from the United States (2011), Antimicrob. Agents Chemother., 55, 140-145.
[Santella 2011] Santella, G.; Docquier, J.D.; Gutkind, G.; Rossolini, G.M.; Radice, M. Purification and biochemical characterization of IMP-13 metallo-beta-lactamase (2011), Antimicrob. Agents Chemother., 55, 399-401.
[Lee 2011] Lee, K.; Yum, J.H.; Yong, D.; Jeong, S.H.; Rossolini, G.M.; Docquier, J.D.; Chong, Y. Biochemical characterization of the TEM-107 extended-spectrum beta-lactamase in a Klebsiella pneumoniae isolate from South Korea (2011), Antimicrob. Agents Chemother., 55, 5930-5932.
[El Salabi 2012] El Salabi, A.; Borra, P.S.; Toleman, M.A.; Samuelsen, O.; Walsh, T.R. Genetic and biochemical characterization of a novel metallo-beta-lactamase, TMB-1, from an Achromobacter xylosoxidans strain isolated in Tripoli, Libya (2012), Antimicrob. Agents Chemother., 56, 2241-2245.
[Bonnin 2012] Bonnin, R.A.; Ocampo-Sosa, A.A.; Poirel, L.; Guet-Revillet, H.; Nordmann, P. Biochemical and genetic characterization of carbapenem-hydrolyzing beta-lactamase OXA-229 from Acinetobacter bereziniae (2012), Antimicrob. Agents Chemother., 56, 3923-3927.
[Adediran 2010] Adediran, S.; Cabaret, D.; Lohier, J.; Wakselman, M.; Pratt, R. Substituted aryl malonamates as new serine beta-lactamase substrates: structure-activity studies (2010), Bioorg. Med. Chem., 18, 282-291.
[Wong 2011] Wong, W.T.; Chan, K.C.; So, P.K.; Yap, H.K.; Chung, W.H.; Leung, Y.C.; Wong, K.Y.; Zhao, Y. Increased structural flexibility at the active site of a fluorophore-conjugated beta-lactamase distinctively impacts its binding toward diverse cephalosporin antibiotics (2011), J. Biol. Chem., 286, 31771-31780.
[Mathieu 2010] Mathieu, V.; Fastrez, J.; Soumillion, P. Engineering allosteric regulation into the hinge region of a circularly permuted TEM-1 beta-lactamase (2010), Protein Eng. Des. Sel., 23, 699-709.
[Borgianni 2015] Borgianni, L.; De Luca, F.; Thaller, M.C.; Chong, Y.; Rossolini, G.M.; Docquier, J.D. Biochemical characterization of the POM-1 metallo-beta-lactamase from Pseudomonas otitidis (2015), Antimicrob. Agents Chemother., 59, 1755-1758.
[Makena 2015] Makena, A.; Brem, J.; Pfeffer, I.; Geffen, R.E.; Wilkins, S.E.; Tarhonskaya, H.; Flashman, E.; Phee, L.M.; Wareham, D.W.; Schofield, C.J. Biochemical characterization of New Delhi metallo-beta-lactamase variants reveals differences in protein stability (2015), J. Antimicrob. Chemother., 70, 463-469.
[Kumar 2018] Kumar, G.; Biswal, S.; Nathan, S.; Ghosh, A.S. Glutamate residues at positions 162 and 164 influence the beta-lactamase activity of SHV-14 obtained from Klebsiella pneumoniae (2018), FEMS Microbiol. Lett., 365, fnx259 .
[Bansal 2017] Bansal, A.; Kar, D.; Pandey, S.D.; Matcha, A.; Kumar, N.G.; Nathan, S.; Ghosh, A.S. A tyrosine residue along with a glutamic acid of the omega-like loop governs the beta-lactamase activity of MSMEG_4455 in Mycobacterium smegmatis (2017), Protein J., 36, 220-227 .